A KEGG ortholog group

Pathways
* MicroRNAs in cancer (map05206)

Functional classification
* KEGG Orthology (KO) > Brite Hierarchies > Protein families: signaling and cellular processes > Exosome
* KEGG Orthology (KO) > Brite Hierarchies > RNA family > Non-coding RNAs
* Exosome > Exosomal RNA > Exosomal RNA of haemopoietic cells
* Non-coding RNAs > Other eukaryotic RNA > Micro RNA

The ortholog described above: microRNA 32
KEGG ortholog K17039
Symbol: MIR32

Genes in model organisms
* Homo sapiens (human): MIR32
* Mus musculus (house mouse): Mir32
* Rattus norvegicus (rat): Mir32

References
* Gocek E et al. MicroRNA-32 upregulation by 1,25-dihydroxyvitamin D3 in human myeloid leukemia cells leads to Bim targeting and inhibition of AraC-induced apoptosis. Cancer Res 71:6230-9 (2011) doi:10.1158/0008-5472.CAN-11-1717
